A drug group

Class:
  Cardiovascular agent
  DG01456  Adrenergic receptor agonist
  DG01455  beta-Adrenergic receptor agonist
  DG01452  beta2-Adrenergic receptor agonist

This drug group is Reproterol.
KEGG drug group DG01054

Members:
  D08474  Reproterol (INN)
  D05718  Reproterol hydrochloride (USAN)

Comment:
  ATC code: R03AC15 R03CC14
